# Adgrg1
Organism: Mus musculus
Protein name: Adhesion G protein-coupled receptor G1

Ligands in cell-cell communication lists:
- Tgm2 (Protein-glutamine gamma-glutamyltransferase 2): listed by Cain 2020, CellChatDB v2, ConnectomeDB2025, OmniPath ligrecextra; ADGRG signalling; cell-cell contact; inferred from the human pair; stimulation; PMID 31462748, 16757564, 28968187
- Col3a1 (Collagen alpha-1(III) chain): listed by CellChatDB v2, ConnectomeDB2025, OmniPath ligrecextra; ADGRG signalling; cell-cell contact; inferred from the human pair; stimulation; PMID 31462748, 21768377, 28968187, 22238662
- Gast (Gastrin): listed by CellChatDB v2, OmniPath ligrecextra; ADGRG signalling; cell-cell contact; PMID 31462748